MNXR179123: Lipid A disaccaride synthase

Reaction: UDP + lipid A disaccharide (E. coli) = UDP-2-N,3-O-bis[(3R)-3-hydroxytetradecanoyl]-alpha-D-glucosamine + 2,3-Bis(3-hydroxytetradecanoyl)-beta-D-glucosaminyl 1-phosphate
Not balanced or not checked.
Compounds:
- UDP (MNXM1102128; chebi:58223), C9H11N2O12P2, charge -3, SMILES O=C1C=CN([C@@H]2O[C@H](COP(=O)([O-])OP(=O)([O-])[O-])[C@@H](O)[C@H]2O)C(=O)N1
- lipid A disaccharide (E. coli) (MNXM1370477; chebi:58466), C68H127N2O20P, charge -2, SMILES CCCCCCCCCCC[C@@H](O)CC(=O)N[C@H]1[C@H](OC[C@H]2O[C@H](OP(=O)([O-])[O-])[C@H](NC(=O)C[C@H](O)CCCCCCCCCCC)[C@@H](OC(=O)C[C@H](O)CCCCCCCCCCC)[C@@H]2O)O[C@H](CO)[C@@H](O)[C@@H]1OC(=O)C[C@H](O)CCCCCCCCCCC
- UDP-2-N,3-O-bis[(3R)-3-hydroxytetradecanoyl]-alpha-D-glucosamine (MNXM722355; chebi:78847), C43H75N3O20P2, charge -2, SMILES CCCCCCCCCCC[C@@H](O)CC(=O)N[C@H]1[C@@H](OP(=O)([O-])OP(=O)([O-])OC[C@H]2O[C@@H](N3C=CC(=O)NC3=O)[C@H](O)[C@@H]2O)O[C@H](CO)[C@@H](O)[C@@H]1OC(=O)C[C@H](O)CCCCCCCCCCC
- 2,3-Bis(3-hydroxytetradecanoyl)-beta-D-glucosaminyl 1-phosphate (MNXM731936; seedM:cpd29679)
EC numbers: 2.4.1.182 (lipid-A-disaccharide synthase)

The same reaction in each source database:
- ModelSEED rxn30036 (Lipid A disaccaride synthase; LPADSS): UDP-2,3-bis(3-hydroxytetradecanoyl)glucosamine + 2,3-Bis(3-hydroxytetradecanoyl)-beta-D-glucosaminyl 1-phosphate = UDP + H+ + Lipid A disaccharide
